MNXR152645: 3-hydroxypimeloyl-CoA dehydrogenase

Reaction: NADH + 3-oxo-6-carboxyhexanoyl-CoA = 3-Hydroxypimelyl-CoA + NAD(+)
Not balanced or not checked.
EC numbers: 1.1.1.259 (3-hydroxypimeloyl-CoA dehydrogenase); 1.1.1.35 (3-hydroxyacyl-CoA dehydrogenase)

The same reaction in each source database:
- BiGG 3HOPCD (3-hydroxypimeloyl-CoA dehydrogenase): H+ + Nicotinamide adenine dinucleotide - reduced + 3-Oxopimeloyl-CoA = Nicotinamide adenine dinucleotide + 3-Hydroxypimelyl-CoA
